molybdopterin biosynthesis

Organisms with evidence: Zea mays, Chlamydomonas reinhardtii, Arabidopsis thaliana
Source: PlantCyc 17.0

Steps:
1. S-adenosyl-L-methionine + GTP + a reduced two electron carrier => (8S)-3',8-cyclo-7,8-dihydroguanosine 5'-triphosphate + L-methionine + 5'-deoxyadenosine + an oxidized electron carrier + H+ (EC 4.1.99.22; RXN-8340)
   enzyme: molybdopterin synthase [Chlamydomonas reinhardtii], encoded by CNX2 (CHLREDRAFT_106419); evidence: PMID 17932292, 17416894. Note: hypothetical molybdopterin biosynthesis protein, MoaA familyputative molybdopterin synthase (CNX2), similar to Arabidopsis thaliana AAL38741; putative / molybdenum cofactor biosynthesis enzyme MapMan: 18.1 Co-factor and vitamine metabolism.molybdenum cofactor
   enzyme: molybderin biosynthesis protein [Arabidopsis thaliana], encoded by Cnx3 (AT1G01290); evidence: PMID 7890743, 8514782. Note: The cDNA encoding a protein involved in the early steps of molybdenum cofactor biosynthesis (Cnx3) has been isolated from Arabidopsis thaliana. The Cnx3, together with a second protein (Cnx2) was able to rescue E. coli mutants that have been unable to grow on nitrogen medium under anaerobic conditions because of lacking nitrate reductase activity. It has been found that Cnx3 has strong sequence similarity to the E. coli gene moaC that is known to be involved in the early steps of the molybdenum cofactor biosynthesis in this bacterium. Cnx3 is weakly expressed in all tissues, the strongest expression is observed in the roots of Arabidopsis. The N-terminal extension found in the enzyme supports a possible location of the enzyme in either chloroplasts or mitochondria.
   enzyme: molybderin biosynthesis protein [Arabidopsis thaliana], encoded by Cnx2 (AT2G31955); evidence: PMID 8514782, 7890743, 15180982. Note: The cDNA encoding a protein involved in the early steps of molybdenum cofactor biosynthesis (Cnx2) has been isolated from Arabidopsis thaliana. The Cnx2, together with a second protein (Cnx3) was able to rescue E. coli mutants that have been unable to grow on nitrogen medium under anaerobic conditions because of lacking nitrate reductase activity. It has been found that Cnx2 has strong sequence similarity to the E. coli gene moaA that is known to be involved in the early steps of the molybdenum cofactor biosynthesis in this bacterium. Cnx2 is expressed in all tissues, and especially strong in the roots of Arabidopsis. The N-terminal extension found in the enzyme supports a possible location of the enzyme in either chloroplasts or mitochondria. Cnx2, as its counterpart MOCS1A in humans, belongs to a superfamily of S-adenosylmethionine-dependent radical enzymes that catalyze the formation of protein and/or substrate radicals by reductive cleavage of SAM by a [4Fe-4S] cluster.
2. (8S)-3',8-cyclo-7,8-dihydroguanosine 5'-triphosphate => cyclic pyranopterin phosphate + pyrophosphate (EC 4.6.1.17; RXN-17809)
   no enzyme is linked to this step in the database
3. L-cysteine + a [molybdopterin synthase sulfurtransferase]-L-cysteine => L-alanine + a [molybdopterin synthase sulfurtransferase]-S-sulfanyl-L-cysteine (EC 2.8.1.7; RXN-22698)
   no enzyme is linked to this step in the database
4. a small subunit of molybdopterin synthase + ATP + H+ => a carboxy-adenylated [small subunit of molybdopterin synthase] + pyrophosphate (EC 2.7.7.80; RXN-11361)
   no enzyme is linked to this step in the database
5. a carboxy-adenylated [small subunit of molybdopterin synthase] + a [molybdopterin synthase sulfurtransferase]-S-sulfanyl-L-cysteine + a reduced two electron carrier => a thiocarboxylated [small subunit of molybdopterin synthase] + a [molybdopterin synthase sulfurtransferase]-L-cysteine + AMP + an oxidized electron carrier + H+ (EC 2.8.1.11; RXN-12473)
   no enzyme is linked to this step in the database
   follows step 3
6. cyclic pyranopterin phosphate + 2 thiocarboxylated [small subunit of molybdopterin synthase] + H2O => molybdopterin + 2 small subunit of molybdopterin synthase + 3 H+ (EC 2.8.1.12; RXN-8342)
   enzyme: molybdopterin synthase [Arabidopsis thaliana], encoded by AT2G43760; evidence: PMID 9421926, 12147719, 16367969, 11459846. Note: The functional molybdopterin synthase (MTP synthase) is a heterotetramer that consists of 2 large subunits (Cnx6) and 2 small subunits (Cnx7). The large subunit Cnx6 was identified based on sequence homology to its bacterial complement MoaE and the small subunit (Cnx7) using a yeast two-hybrid screen. The structure and function of the enzyme including the mechanism of the catalyzed reaction has been investigated in detail in bacteria [PMID 11135669, 12571227, 12571226].
   enzyme: molybdopterin synthase sulfurylase [Chlamydomonas reinhardtii], encoded by CNX5 (CHLREDRAFT_117925); evidence: PMID 17932292, 17416894. Note: Molybdopterin cofactor sulfurase family protein: pfam03473, MOSC domain; COG3217 MapMan: 18.1 Co-factor and vitamine metabolism.molybdenum cofactor
   enzyme: molybdopterin synthase [Zea mays], gene not recorded; located in cytosol; evidence: PMID 16367969. Note: Structure of the complex is inferred from orthologous protein in E. coli.
   follows step 2, 1

Genes (5): CNX2, Cnx3, Cnx2, AT2G43760, CNX5

Identifier: PWY-6823
Pathway class: Molybdenum-Containing Cofactor Biosynthesis
Expected taxonomic range: Eukaryota
References: PMID 8514782, 16669776, 1587808, 7890743, 11459846, 17198377, 15306815, 16636046, 18650437

Summary:
General Background The transition element molybdenum (Mo) has been long known as an essential micronutrient across the kingdoms of plants, animals, fungi and bacteria. However, molybdate itself is catalytically inactive and, with the exception of bacterial nitrogenase, needs to be activated through complexation by a special cofactor. There are several molybdenum cofactors, including molybdopterin (MPT), guanylyl molybdenum cofactor (MGD), cytidylyl molybdenum cofactor, or others [PMID 1587808]. The chemical nature and biosynthesis of molybdenum cofactors have been investigated in detail in bacteria [PMID 7836363, 8514783, 8514782, 1587808, 14761975] and plants [PMID 16669776, 16784786, 12147719, 16234918, 9421926]. All of the different cofactors are synthesized from molybdopterin (MPT). The variability of the molybdenum cofactors found in bacteria is achieved by the attachment of GMP, AMP, IMP, or CMP to the phosphate group of MPT. The MPT structure is conserved in all organisms and it has been demonstrated that its biosynthesis is preserved in bacteria and plants alike. It is produced from GTP via cyclic pyranopterin monophosphate (precursor Z) in two steps catalyzed by cyclic pyranopterin monophosphate synthase and molybdopterin synthase [PMID 7890743]. The small subunits of MPT synthases from different organisms (such as the bacterial MoaD protein) contain a double glycine motif at the C terminus. The free carboxylate group of the terminal glycine is activated by an accessory protein (MoeB in bacteria, MOCS3 in humans and Cnx5 in plants) to a carboxy-adenylate form, which is then sulfurylated by a sulfurase, resulting in a thiocarboxylate. Each small subunit in the complex donates the sulfur atom of the thiocarboxylate to cyclic pyranopterin monophosphate, resulting in formation of molybdopterin [PMID 11459846]. The insertion of Mo into molybdopterin, forming the biologically active prosthetic group, is catalyzed in eukaryotes by a multifunctional two-domain protein. The protein first activates molybdopterin to adenylyl-molybdopterin [PMID 15504727, 9341109, 11554796, 12590921, 10823911] and then inserts molybdate into the cofactor in a step that involves AMP cleavage [PMID 16636046, 15504727]. In a somewhat analogous manner, in Escherichia coli the MoeA protein mediates ligation of Mo to molybdopterin while the MogA protein enhances this process in an ATP-dependent manner [PMID 17198377]. The insertion of Mo coincides with the release of copper bound to the molybdopterin dithiolate sulfur [PMID 15306815] which seems to play a more stabilizing role of MPT-AMP than being actively involved in Mo insertion [PMID 16636046]. About This Pathway A difference between the prokaryotic and eukaryotic pathways occurs early in the pathway. In the bacterial pathway, the cysteine desulfurase (IscS) transfers a sulfur atom from L-cysteine directly to the small subunit of the MPT synthase, MoaD. In the eukaryotic pathway the sulfur from L-cysteine is first transferred to a cysteine desulfurylase (NFS1) [PMID 18650437], which transfers it to the sulfurylase domain of MOCS3. The latter transfers the sulfur to the small subunit of the molybdopterin synthase. Other differences between the two pathways are at the enzyme level. Some of the eukaryotic enzymes are fusion proteins with two functional domains, each catalyzing a different step in the pathway, while the bacterial proteins are single domain enzymes and catalyze only a single step.
